Compound: Calcitonin
KEGG compound C06865
Also called: Cibacalcin

[Properties]
* Formula: C145H240N44O48S2
* Exact mass: 3429.7133
* Mol weight: 3431.86
* Sequence: Cys Ser Asn Leu Ser Thr Cys Val Leu Gly Lys Leu Ser Gln Glu Leu His Lys Leu Gln Thr Tyr Pro Arg Thr Asn Thr Gly Ser Gly Thr Pro-NH2 (Disulfide bridge: 1-7)
* Type: Peptide
* Organism: Salmo salar [SASA:106562334]

[Pathways]
* Neuroactive ligand-receptor interaction (map04080)

[Classification]
* Compounds with biological roles > Hormones and transmitters > Peptide hormones > Calcitonin
* Bioactive peptides > Calcium-regulating peptides > Thyroid peptide hormone

[Cross-references]
* CAS: 9007-12-9
* PubChem: 9082
* NIKKAJI: J949K
